NEU4: innate immunity interactions
Curated in InnateDB. Organism: Homo sapiens.

- AP2B1 interacts with NEU4 (physical association). two hybrid, PMID 25416956
- NEU4 interacts with PLSCR1 (physical association). pull down, T cell, embryonic kidney cell line, PMID 16189514; affinity chromatography technology, PMID 16189514